20,21-Diprenylterpendole J + 3 Oxygen + 3 NADPH + 3 H+ <=> Lolitrem E + 3 NADP+ + 4 H2O
KEGG reaction R10692

## Equation
20,21-Diprenylterpendole J + 3 Oxygen + 3 NADPH + 3 H+ <=> Lolitrem E + 3 NADP+ + 4 H2O

## Compounds
  H2O (C00001, H2O)
  NADPH (C00005, C21H30N7O17P3)
  NADP+ (C00006, C21H29N7O17P3)
  Oxygen (C00007, O2)
  H+ (C00080, H)
  Lolitrem E (C20550, C42H57NO7)
  20,21-Diprenylterpendole J (C20594, C42H59NO5)

## Substrate-product pairs
  NADPH / NADP+ (RC00001)
  Lolitrem E / 20,21-Diprenylterpendole J (RC03248)

## Pathways
  Indole diterpene alkaloid biosynthesis (map00403)
  Biosynthesis of secondary metabolites (map01110)

## Enzymes
  (EC 1.14.13.-)

## Orthologs
  cytochrome P450 monooxygenase (LTMJ, K18395)

## Comment
  cytochrome P450 monooxygenase, LtmJ
